Pathway figure: Study flowchart
Paper: Decoding Cuproptosis-Sphingolipid-Immune Crosstalk in Atopic Dermatitis: A Multi-Omics Network Analysis. Xiaowen Wen, et al. Biomedicines. 2025 Jun;13(6). PMC12190641, F1
Automatic matches of the figure's words to Homo sapiens gene names (unchecked): AMD1, SPTLC2, IGSF3

Caption: Study flowchart. Utilizing whole-genome data for AD from the GEO database (GSE157194 and GSE193309 were merged for all subsequent analyses), we conducted differential analysis and applied WGCNA to identify differentially expressed genes associated with cuproptosis (Cu-DEGs). This was followed by an integration of GO/KEGG enrichment analysis, gene interaction network construction, and validation of key pathways associated with hallmark features, ROC curve evaluation, GSEA/GSVA analysis, and immune infiltration profiling. Through this comprehensive approach, we systematically untangled the regulatory mechanisms of Cu-DEGs in AD and assessed their diagnostic potential
